TrkB signaling is correlated with muscular fatigue resistance and less vulnerability to neurodegeneration
TrkB signaling is correlated with muscular fatigue resistance and less vulnerability to neurodegeneration. Laia Just-Borràs, et al. Front Mol Neurosci. 2022;15:1069940. PMC9813967, F6

Graphical representation of the TrkB signaling pathway at the NMJ. (A) EOM in comparison with SOL. EOM muscles share several molecular features with SOL, represented in pale blue. However, they also have some unique features (dark blue), whose relationship with SOL is indicated by arrows (↑ for increase and ↓ for decrease). These characteristics are possibly involved in the ability of EOM to contract fast without being fatigued despite continuous usage. (B) The different limb muscles. Limb muscles share a few molecular features (pale gray). Also, the TA muscle has some unique features (orange). On the other hand, SOL’s unique features are always coincident with EOM (pale blue; like in panel A). Finally, some proteins equally change in SOL and TA in relation to EDL (dark green). Thus, two levels of adaptations to resistance to fatigue can be spotted depending on if they are exclusive of SOL or shared with TA. Finally, TA also shows some characteristics that could be involved in the differences between flexor and extensor muscles as they are different from SOL and EDL (pale green). The BDNF/TrkB downstream signaling is always the same at the NMJ, but the different proportions of proteins allow the adaptation to the precise requirements of each muscle and vice versa. In brief, proBDNF preferentially binds p75NTR while mBDNF and NT-4 selectively bind and activate either full length or truncated TrkB. When TrkB.FL is not inhibited by heterodimerization with truncated isoforms, it activates PKCs in the membrane, which has been previously phosphorylated by PDK1. This is mediated by PLCγ, which enhances intracellular Ca2+ and DAG concentration. At the plasma membrane, PKCs modulate ACh release by phosphorylating exocytotic machinery proteins such as Munc18-1 and SNAP-25. Furthermore, SNAP-25 is also phosphorylated by PKA, whose activity depends on muscarinic ACh receptors, among others.

Text mining of the figure suggests these Mus musculus genes: Rilp, ac, Aga
